Organism: Escherichia coli (strain SMS-3-5 / SECEC)

Member: L-fucose mutarotase, gene fucU (EcSMS35_2945), UniProt B1LQZ8, EC 5.1.3.29
  alpha-L-fucose = beta-L-fucose [RHEA:25580]
  Location: Cytoplasm
  Evidence for the pathway: by sequence model

Pathway: L-fucose metabolism (carbohydrate metabolism) in Escherichia coli (strain SMS-3-5 / SECEC).
